Relations of Homo sapiens BRD3 in Comparative Toxicogenomics Database, through Pathway Commons
This database curates links between chemicals and genes. Its gene-to-gene pairs are inferred by rule, often only because both genes are linked to the same chemical, so the cited papers may not show a direct effect.

BRD3 has its expression controlled by INS [PMID 28628672]; NOG [PMID 27188386].
BRD3 is affected by 3-isobutyl-1-methyl-7H-xanthine [PMID 28628672]; 4,4'-sulfonyldiphenol [PMID 28628672]; FR900359 [PMID 37730182]; N(alpha)-methyl-L-tryptophan [PMID 31054353]; N,N,N',N'-tetrakis(2-pyridylmethyl)ethylenediamine [PMID 12756304]; Resveratrol [PMID 23557933]; acrylamide [PMID 32763439]; aflatoxin B1 [PMID 22100608, 27153756]; all-trans-retinoic acid [PMID 15498508]; antimycin A [PMID 33512557]; azoxystrobin [PMID 33512557]; benzo[a]pyrene [PMID 20498004, 27901495]; benzo[a]pyrene diol epoxide I [PMID 20018196]; birabresib [PMID 27388964]; caffeine [PMID 35688186]; carbamazepine [PMID 25979313]; copper(II) sulfate [PMID 19549813]; coumarin [PMID 35688186]; coumestrol [PMID 19167446]; cyclosporin A [PMID 25562108]; deguelin [PMID 33512557]; dexamethasone [PMID 28628672]; dicrotophos [PMID 28302478]; dioxygen [PMID 27292261]; dorsomorphin [PMID 27188386].
BRD3 is affected by indometacin [PMID 28628672]; perfluorooctanoic acid [PMID 26879310]; phenylmercury acetate [PMID 26272509, 27188386]; pyrimidifen [PMID 33512557]; ribonucleotide; rotenone [PMID 33512557]; sodium arsenite [PMID 29319823]; tamibarotene [PMID 15498508]; tert-butyl hydroperoxide [PMID 15336504]; valproic acid [PMID 25979313, 29154799].
BRD3 is in a complex with BCL2L1.